Cucumopine
KEGG compound C08475

Properties:
* Formula: C11H13N3O6
* Exact mass: 283.0804
* Mol weight: 283.24

Cross-references:
* CAS: 110342-24-0
* PubChem: 10668
* ChEBI: 3937
* KNApSAcK: C00001533
* NIKKAJI: J227.906A J586.154C
